iCW773R: Glycine, serine and threonine metabolism
Organism: Corynebacterium glutamicum ATCC 13032
1 reaction and 1 gene.
The model file names no subsystems; reactions are grouped by the subsystem or pathway that their identifiers have in BiGG, VMH, KEGG or MetaCyc, so a group may be only a fragment of its pathway.

1. betaine-aldehyde dehydrogenase (BETALDHx), EC 1.2.1.8
   Betaine aldehyde + H2O + NAD+ => Glycine betaine + 2 H+ + NADH  (cytosol)
   Genes: CGL_RS02755